# MTERF4
Organism: Homo sapiens
Identifier: Q7Z6M4
Protein name: Transcription termination factor 4, mitochondrial

Regulation collected from pathway and interaction resources:
1. FOXP3 (Forkhead box protein P3) regulates transcription of MTERF4 [HTRIdb; PMID 20554955]
2. Binding partners, no direction known: ATXN1 [HPRD, SPIKE; PMID 16713569, 17145710]; NSUN4 [DIP, HINT, IntAct; PMID 22949673, 23022348, 34135318, 34135319, 34135320, 34315873, 34609277, 38042949]

Intercellular roles and location: intracellular